# (+)-alpha-terpineol synthase
EC 4.2.3.112
Class: Lyases > Carbon-oxygen lyases > Acting on phosphates
Systematic name: geranyl-diphosphate diphosphate-lyase [cyclizing, (+)-alpha-terpineol-forming]

## Reaction
- geranyl diphosphate + H2O = (+)-alpha-terpineol + diphosphate

## Reactions in KEGG
- Geranyl diphosphate + H2O <=> (R)-(+)-alpha-Terpineol + Diphosphate (R09968)

## Substrates
- geranyl diphosphate; H2O

## Products
- (+)-alpha-terpineol; diphosphate

## Comment
- The enzyme has been characterized from Santalum album (sandalwood). Also forms some (-)-limonene and traces of other monoterpenoids. See EC 4.2.3.16 (4S)-limonene synthase.

## Orthologs
- (+)-alpha-terpineol/(4S)-limonene synthase (TPS1, K21926)

## History
- EC 4.2.3.112 created 2012

## References
- Jones CG et al. Isolation of cDNAs and functional characterisation of two multi-product terpene synthase enzymes from sandalwood, Santalum album L. Arch Biochem Biophys 477:121-30 (2008) PMID:18541135
